Zymosterol biosynthesis in Macaca fascicularis (Crab-eating macaque) (Cynomolgus monkey)

Class: Steroid biosynthesis

Sub-pathway: zymosterol from lanosterol
Step 1 of 6: Lanosterol 14-alpha demethylase, gene CYP51A1, UniProt Q4R8S6, EC 1.14.14.154
  a 14alpha-methyl steroid + 3 reduced [NADPH--hemoprotein reductase] + 3 O2 => a Delta(14) steroid + formate + 3 oxidized [NADPH--hemoprotein reductase] + 4 H2O + 4 H(+) [RHEA:54028]
  lanosterol + 3 reduced [NADPH--hemoprotein reductase] + 3 O2 => 4,4-dimethyl-5alpha-cholesta-8,14,24-trien-3beta-ol + formate + 3 oxidized [NADPH--hemoprotein reductase] + 4 H2O + 4 H(+) [RHEA:25286]
  24,25-dihydrolanosterol + 3 reduced [NADPH--hemoprotein reductase] + 3 O2 => 4,4-dimethyl-8,14-cholestadien-3beta-ol + formate + 3 oxidized [NADPH--hemoprotein reductase] + 4 H2O + 4 H(+) [RHEA:45960]
  a 14alpha-methyl steroid + reduced [NADPH--hemoprotein reductase] + O2 => a 14alpha-hydroxymethyl steroid + oxidized [NADPH--hemoprotein reductase] + H2O + H(+) [RHEA:68060]
  a 14alpha-hydroxymethyl steroid + reduced [NADPH--hemoprotein reductase] + O2 => a 14alpha-formyl steroid + oxidized [NADPH--hemoprotein reductase] + 2 H2O + H(+) [RHEA:68064]
  a 14alpha-formyl steroid + reduced [NADPH--hemoprotein reductase] + O2 => a Delta(14) steroid + formate + oxidized [NADPH--hemoprotein reductase] + H2O + 2 H(+) [RHEA:68068]
  lanosterol + reduced [NADPH--hemoprotein reductase] + O2 => 32-hydroxylanosterol + oxidized [NADPH--hemoprotein reductase] + H2O + H(+) [RHEA:75103]
  32-hydroxylanosterol + reduced [NADPH--hemoprotein reductase] + O2 => 32-oxolanosterol + oxidized [NADPH--hemoprotein reductase] + 2 H2O + H(+) [RHEA:75107]
  32-oxolanosterol + reduced [NADPH--hemoprotein reductase] + O2 => 4,4-dimethyl-5alpha-cholesta-8,14,24-trien-3beta-ol + formate + oxidized [NADPH--hemoprotein reductase] + H2O + 2 H(+) [RHEA:75111]
  24,25-dihydrolanosterol + reduced [NADPH--hemoprotein reductase] + O2 => 32-hydroxy-24,25-dihydrolanosterol + oxidized [NADPH--hemoprotein reductase] + H2O + H(+) [RHEA:75079]
  32-hydroxy-24,25-dihydrolanosterol + reduced [NADPH--hemoprotein reductase] + O2 => 32-oxo-24,25-dihydrolanosterol + oxidized [NADPH--hemoprotein reductase] + 2 H2O + H(+) [RHEA:75087]
  32-oxo-24,25-dihydrolanosterol + reduced [NADPH--hemoprotein reductase] + O2 => 4,4-dimethyl-8,14-cholestadien-3beta-ol + formate + oxidized [NADPH--hemoprotein reductase] + H2O + 2 H(+) [RHEA:75083]
  Cofactors: heme
  Regulation: Inhibited by azalanstat. Inhibited by azole antifungal agents ketoconazole, itraconazole and fluconazole.
  Location: Endoplasmic reticulum membrane; Single-pass membrane protein. Microsome membrane; Single-pass membrane protein
  Function: Sterol 14alpha-demethylase that plays a critical role in the cholesterol biosynthesis pathway, being cholesterol the major sterol component in mammalian membranes as well as a precursor for bile acid and steroid hormone synthesis. Cytochrome P450 monooxygenase that catalyzes the three-step oxidative removal of the 14alpha-methyl group (C-32) of sterols such as lanosterol (lanosta-8,24-dien-3beta-ol) and 24,25-dihydrolanosterol (DHL) in the form of formate, and converts the sterols to 4,4-dimethyl-5alpha-cholesta-8,14,24-trien-3beta-ol and 4,4-dimethyl-8,14-cholestadien-3beta-ol, respectively, which are intermediates of cholesterol biosynthesis. Can also demethylate substrates not intrinsic to mammals, such as eburicol (24-methylene-24,25-dihydrolanosterol), but at a lower rate than DHL.
  Evidence for the pathway: by similarity
Step 3 of 6: Methylsterol monooxygenase 1, gene MSMO1, UniProt Q4R4Q4, EC 1.14.18.9
  4,4-dimethyl-5alpha-cholest-7-en-3beta-ol + 6 Fe(II)-[cytochrome b5] + 3 O2 + 5 H(+) => 4alpha-carboxy-4beta-methyl-5alpha-cholest-7-ene-3beta-ol + 6 Fe(III)-[cytochrome b5] + 4 H2O [RHEA:55220]
  4,4-dimethyl-5alpha-cholesta-8,24-dien-3beta-ol + 6 Fe(II)-[cytochrome b5] + 3 O2 + 5 H(+) => 4beta-methylzymosterol-4alpha-carboxylate + 6 Fe(III)-[cytochrome b5] + 4 H2O [RHEA:55244]
  4alpha-methylzymosterol + 6 Fe(II)-[cytochrome b5] + 3 O2 + 5 H(+) => 4alpha-carboxyzymosterol + 6 Fe(III)-[cytochrome b5] + 4 H2O [RHEA:47056]
  4alpha-methyl-5alpha-cholest-7-en-3beta-ol + 6 Fe(II)-[cytochrome b5] + 3 O2 + 5 H(+) => 4alpha-carboxy-5alpha-cholest-7-en-3beta-ol + 6 Fe(III)-[cytochrome b5] + 4 H2O [RHEA:62768]
  4,4-dimethyl-5alpha-cholest-8-en-3beta-ol + 6 Fe(II)-[cytochrome b5] + 3 O2 + 5 H(+) => 4alpha-carboxy-4beta-methyl-5alpha-cholest-8-en-3beta-ol + 6 Fe(III)-[cytochrome b5] + 4 H2O [RHEA:62776]
  4alpha-methyl-5alpha-cholest-8-en-3beta-ol + 6 Fe(II)-[cytochrome b5] + 3 O2 + 5 H(+) => 4alpha-carboxy-5alpha-cholest-8-ene-3beta-ol + 6 Fe(III)-[cytochrome b5] + 4 H2O [RHEA:62780]
  Cofactors: Fe cation
  Location: Endoplasmic reticulum membrane; Multi-pass membrane protein
  Evidence for the pathway: by similarity
